HLA-B
Type: protein
Organism: Homo sapiens
Identifier: P01889
Protein name: HLA class I histocompatibility antigen, B alpha chain

Curated causal relations that act on it:
1. IFNA2 (Interferon alpha-2) increases the expression of HLA-B by transcriptional regulation (indirect).
  Evidence (PMID 2507660; Homo sapiens; Regulation): HLA-B (class I) and C13 gene expression was transcriptionally activated by IFN-gamma and IFN-alpha 2
2. IFNG (Interferon gamma) increases the expression of HLA-B by transcriptional regulation (indirect).
  Evidence (PMID 2507660; Homo sapiens; Regulation): HLA-B (class I) and C13 gene expression was transcriptionally activated by IFN-gamma and IFN-alpha 2
3. MYC (Myc proto-oncogene protein) represses the expression of HLA-B by transcriptional regulation (indirect).
  Evidence (PMID 8206526; Homo sapiens, melanoma cell): In melanoma, HLA class I expression is suppressed by overexpression of the c-myc oncogene. We show here that transcription of the HLA-B locus, which is mainly affected by c-Myc, is downmodulated at the level of initiation of transcription.